MNXR191072: fatty acid synthase - tuberculostearic acid

Reaction: 4 malonyl-CoA + (S)-methylmalonyl-CoA + 10 NADPH + octanoate = 10-methylstearic acid + 5 CO2 + 10 NADP(+) + 5 CoA + 5 H2O
Not balanced or not checked.
Compounds:
- malonyl-CoA (MNXM1106093; chebi:57384), C24H33N7O19P3S, charge -5, SMILES CC(C)(COP(=O)([O-])OP(=O)([O-])OC[C@H]1O[C@@H](N2C=NC3=C2N=CN=C3N)[C@H](O)[C@@H]1OP(=O)([O-])[O-])[C@@H](O)C(=O)NCCC(=O)NCCSC(=O)CC(=O)[O-]
- (S)-methylmalonyl-CoA (MNXM1107904; chebi:57327), C25H35N7O19P3S, charge -5, SMILES C[C@@H](C(=O)[O-])C(=O)SCCNC(=O)CCNC(=O)[C@H](O)C(C)(C)COP(=O)([O-])OP(=O)([O-])OC[C@H]1O[C@@H](N2C=NC3=C2N=CN=C3N)[C@H](O)[C@@H]1OP(=O)([O-])[O-]
- NADPH (MNXM738702; chebi:57783), C21H26N7O17P3, charge -4, SMILES NC(=O)C1=CN([C@@H]2O[C@H](COP(=O)([O-])OP(=O)([O-])OC[C@H]3O[C@@H](N4C=NC5=C4N=CN=C5N)[C@H](OP(=O)([O-])[O-])[C@@H]3O)[C@@H](O)[C@H]2O)C=CC1
- octanoate (MNXM750; chebi:25646), C8H15O2, charge -1, SMILES CCCCCCCC(=O)[O-]
- 10-methylstearic acid (MNXM1107000; seedM:cpd15992)
- CO2 (MNXM13; chebi:16526), CO2, charge 0, SMILES O=C=O
- NADP(+) (MNXM5; chebi:58349), C21H25N7O17P3, charge -3, SMILES NC(=O)C1=CC=C[N+]([C@@H]2O[C@H](COP(=O)([O-])OP(=O)([O-])OC[C@H]3O[C@@H](N4C=NC5=C4N=CN=C5N)[C@H](OP(=O)([O-])[O-])[C@@H]3O)[C@@H](O)[C@H]2O)=C1
- CoA (MNXM727276; chebi:57287), C21H32N7O16P3S, charge -4, SMILES CC(C)(COP(=O)([O-])OP(=O)([O-])OC[C@H]1O[C@@H](N2C=NC3=C2N=CN=C3N)[C@H](O)[C@@H]1OP(=O)([O-])[O-])[C@@H](O)C(=O)NCCC(=O)NCCS
- H2O (WATER; mnx:WATER), H2O, charge 0, SMILES [H]O[H]

The same reaction in each source database:
- ModelSEED rxn10682 (fatty acid synthase - tuberculostearic acid; FASm180): 10 NADPH + 15 H+ + 4 Malonyl-CoA + D-methylmalonyl-CoA + octanoate = 5 H2O + 10 NADP + 5 CoA + 5 CO2 + 10-methylstearic acid
